EC 2.3.1.324: chlorogenate caffeoyltransferase

Reaction catalysed:
- 2 chlorogenate = 3,5-di-O-caffeoyl quinate + L-quinate
Comments:
- The enzyme has been purified from Solanum lycopersicum (tomato) fruits.
- In the vacuole, at pH 4-5, it produces 3,5-dicaffeoylquinic acid from cholorgenic acid.
- In the cytoplasm, at pH 6-7, it can use aromatic acyl-CoAs as donors and catalyzes the reaction of EC 2.3.1.99.
- The initial product, 3,5-dicaffeoylquinic acid, undergoes spontaneous acyl migration to form 4,5-dicaffeoylquinic acid. Small amounts of 1,5-dicaffeoylquinic acid are formed as a by-product.
Class: Transferases (EC 2.-.-.-) > Acyltransferases (EC 2.3.-.-) > Transferring groups other than amino-acyl groups (EC 2.3.1.-)
Rhea reactions: 2 chlorogenate = 3,5-di-O-caffeoyl quinate + L-quinate (RHEA:82243)
Pathways recorded on its proteins:
- Aromatic compound metabolism (2)

Swiss-Prot proteins (2 in 2 organisms):
- Nicotiana tabacum (Common tobacco): HQT (Q70G33)
- Solanum lycopersicum (Tomato) (Lycopersicon esculentum): HQT (K4CB47)
